Mercuric Chloride (part 2 of 2)
Mus musculus, Comparative Toxicogenomics Database, MeSH D008627

- [Mercuric Chloride co-treated with prolinedithiocarbamate] results in increased degradation of PARP1 protein (PMID 22909951)
- Mercuric Chloride inhibits the reaction [lipopolysaccharide, E. coli O26-B6 affects the localization of RELA protein] (PMID 12175822)
- [Mercuric Chloride results in increased abundance of Mercury] which results in increased expression of RSAD2 mRNA (PMID 28453771)
- Dexamethasone inhibits the reaction [Mercuric Chloride results in increased expression of SOD2 protein] (PMID 9374288)
- Mercuric Chloride results in decreased activity of and results in increased reduction of SOD2 protein (PMID 12111001)
- Mercuric Chloride results in increased expression of and results in increased activity of SOD2 protein (PMID 9374288)
- [Trichloroethylene co-treated with Mercuric Chloride] results in increased expression of SPP1 protein (PMID 21084432)
- 2-(2-amino-3-methoxyphenyl)-4H-1-benzopyran-4-one inhibits the reaction [Mercuric Chloride results in increased phosphorylation of STAT3 protein] (PMID 29981841)
- Mercuric Chloride promotes the reaction [THY1 protein binds to THY1 protein] (PMID 7698341)
- Acetylcysteine inhibits the reaction [Mercuric Chloride results in increased expression of TNF mRNA] (PMID 15050407)
- Mercuric Chloride promotes the reaction [lipopolysaccharide, E. coli O26-B6 results in increased expression of TNF mRNA] (PMID 12175822)
- [Mercuric Chloride results in increased abundance of Mercury] which results in increased expression of TNF mRNA (PMID 28453771)
- N-(3-propylcarbamoyloxirane-2-carbonyl)-isoleucyl-proline inhibits the reaction [Mercuric Chloride results in increased expression of TNF mRNA] (PMID 25237059)
- SB 203580 inhibits the reaction [Mercuric Chloride results in increased expression of TNF mRNA] (PMID 15050407)
- Silymarin inhibits the reaction [Mercuric Chloride results in increased expression of TNF mRNA] (PMID 15050407)
- [sodium arsenite co-treated with Cadmium Chloride co-treated with lead nitrate co-treated with Mercuric Chloride co-treated with chromium trioxide co-treated with chromium trioxide co-treated with manganese chloride co-treated with ferric chloride] results in increased expression of TNF protein (PMID 39414706)
- 2-aminoethoxydiphenyl borate inhibits the reaction [Mercuric Chloride results in increased activity of TRPC4 protein] (PMID 21984481)

Effects on cell and tissue processes:
- IL4 protein promotes the reaction [Mercuric Chloride results in increased apoptotic process], in Cells, Cultured (PMID 7867075)
- Mercuric Chloride results in increased apoptotic process, in Cells, Cultured (PMID 7867075, 7867088)
- [Mercuric Chloride results in increased abundance of Mercury] which affects ATP metabolic process, in Insulin-Secreting Cells, Cells, Cultured (PMID 33038468)
- [[Mercuric Chloride results in increased abundance of Mercury] which affects ATP metabolic process] which results in decreased abundance of Adenosine Triphosphate, in Insulin-Secreting Cells, Cells, Cultured (PMID 33038468)
- Mercuric Chloride results in increased B cell activation, in B-Lymphocytes (PMID 8766555)
- Mercuric Chloride results in increased B cell activation, in Serum (PMID 8102566)
- Mercuric Chloride affects calcium ion homeostasis, in Microglia, Cell Line, Transformed (PMID 29981841)
- Mercuric Chloride analog affects calcium ion homeostasis, in Microglia, Cell Line, Transformed (PMID 29981841)
- BCL2 protein inhibits the reaction [Mercuric Chloride results in increased cell death], in Cells, Cultured (PMID 7867088)
- Cycloheximide inhibits the reaction [Mercuric Chloride results in increased cell death], in Cells, Cultured (PMID 7867088)
- Mercuric Chloride analog affects cell growth, in Microglia, Cell Line, Transformed (PMID 29981841)
- Mercuric Chloride affects cell population proliferation, in Microglia, Cell Line, Transformed (PMID 29981841)
- Mercuric Chloride analog affects cell population proliferation, in Microglia, Cell Line, Transformed (PMID 29981841)
- [Mercuric Chloride results in increased abundance of Mercury] which results in decreased cellular respiration, in Insulin-Secreting Cells, Cells, Cultured (PMID 33038468)
- Mercuric Chloride affects cholesterol metabolic process, in Liver (PMID 37172713)
- [Mercuric Chloride affects cholesterol metabolic process] which results in increased abundance of Cholesterol, in Liver (PMID 37172713)
- [Mercuric Chloride affects cholesterol metabolic process] which results in increased abundance of Cholesterol, HDL, in Liver (PMID 37172713)
- [Mercuric Chloride affects cholesterol metabolic process] which results in increased abundance of Cholesterol, LDL, in Liver (PMID 37172713)
- 4-phenylbutyric acid inhibits the reaction [Mercuric Chloride results in decreased creatinine metabolic process], in Serum (PMID 32879258)
- 4-phenylbutyric acid inhibits the reaction [[Mercuric Chloride results in decreased creatinine metabolic process] which results in increased abundance of Creatinine], in Serum (PMID 32879258)
- Mercuric Chloride results in decreased creatinine metabolic process, in Serum (PMID 32879258)
- [Mercuric Chloride results in decreased creatinine metabolic process] which results in increased abundance of Creatinine, in Serum (PMID 32879258)
- Mercuric Chloride results in decreased cytochrome-c oxidase activity, in Liver, Mitochondria (PMID 31251452)
- [Mercuric Chloride results in increased abundance of Mercury] which results in decreased cytochrome-c oxidase activity, in Insulin-Secreting Cells, Cells, Cultured, Mitochondria (PMID 33038468)
- Mercuric Chloride results in increased detection of oxidative stress, in Liver (PMID 37172713)
- [Mercuric Chloride results in increased detection of oxidative stress] which results in increased abundance of Glutathione, in Liver (PMID 37172713)
- [Mercuric Chloride results in increased detection of oxidative stress] which results in increased abundance of Malondialdehyde, in Liver (PMID 37172713)
- Mercuric Chloride affects embryo implantation, in Embryonic Structures (PMID 1238902)
- Mercuric Chloride results in decreased glucose homeostasis, in Plasma (PMID 23202902)
- Mercuric Chloride inhibits the reaction [ABCC2 gene mutant form results in increased glutathione biosynthetic process], in Kidney (PMID 24039982)
- Mercuric Chloride results in decreased glutathione biosynthetic process, in Kidney (PMID 24039982)
- Mercuric Chloride results in increased host-mediated regulation of intestinal microbiota composition, in Colon (PMID 31175882)
- Mercuric Chloride affects immune response, in Lymph Nodes (PMID 3262595)
- Mercuric Chloride results in increased immunoglobulin production involved in immunoglobulin-mediated immune response, in Serum (PMID 8102566)
- Mercuric Chloride results in increased inflammatory response, in Liver (PMID 37172713)
- Mercuric Chloride affects insulin secretion, in Plasma (PMID 23202902)
- Mercuric Chloride results in increased intracellular signal transduction, in Cells, Cultured (PMID 7698341)
- Mercuric Chloride results in increased isotype switching, in Serum (PMID 8102566)
- [Mercuric Chloride results in increased abundance of Mercury] which affects lactate metabolic process, in Insulin-Secreting Cells, Cells, Cultured (PMID 33038468)
- [[Mercuric Chloride results in increased abundance of Mercury] which affects lactate metabolic process] which results in increased abundance of Lactic Acid, in Insulin-Secreting Cells, Cells, Cultured (PMID 33038468)
- Melatonin inhibits the reaction [Mercuric Chloride results in increased lipid catabolic process], in Myocardium (PMID 21138989)
- Mercuric Chloride results in decreased lipid catabolic process, in Kidney (PMID 24954677)
- Mercuric Chloride results in increased lipid catabolic process, in Myocardium (PMID 21138989)
- Mercuric Chloride results in increased lymphocyte proliferation, in Lymphocytes (PMID 9376071)
- Mercuric Chloride results in increased lymphocyte proliferation, in Cells, Cultured (PMID 9376071)
- [sodium arsenite co-treated with Cadmium Chloride co-treated with lead nitrate co-treated with Mercuric Chloride co-treated with chromium trioxide co-treated with chromium trioxide co-treated with manganese chloride co-treated with ferric chloride] results in increased membrane lipid catabolic process, in Liver (PMID 39414706)
- Mercuric Chloride results in increased mercury ion transport, in Kidney Tubules, Proximal (PMID 25145654)
- [Mercuric Chloride results in increased abundance of Mercury] which affects mitochondrial membrane, in Insulin-Secreting Cells, Cells, Cultured, Mitochondrial Membranes (PMID 33038468)
- [[Mercuric Chloride results in increased abundance of Mercury] which affects mitochondrial membrane] which results in decreased abundance of Arachidonic Acid, in Insulin-Secreting Cells, Cells, Cultured, Mitochondrial Membranes (PMID 33038468)
- [[Mercuric Chloride results in increased abundance of Mercury] which affects mitochondrial membrane] which results in decreased abundance of stearic acid, in Insulin-Secreting Cells, Cells, Cultured, Mitochondrial Membranes (PMID 33038468)
- [[Mercuric Chloride results in increased abundance of Mercury] which affects mitochondrial membrane] which results in increased abundance of Docosahexaenoic Acids, in Insulin-Secreting Cells, Cells, Cultured, Mitochondrial Membranes (PMID 33038468)
- [[Mercuric Chloride results in increased abundance of Mercury] which affects mitochondrial membrane] which results in increased abundance of Linoleic Acid, in Insulin-Secreting Cells, Cells, Cultured, Mitochondrial Membranes (PMID 33038468)
- [[Mercuric Chloride results in increased abundance of Mercury] which affects mitochondrial membrane] which results in increased abundance of palmitoleic acid, in Insulin-Secreting Cells, Cells, Cultured, Mitochondrial Membranes (PMID 33038468)
- [Mercuric Chloride results in increased abundance of Mercury] which affects mitochondrial membrane organization, in Insulin-Secreting Cells, Cells, Cultured, Mitochondrial Membranes (PMID 33038468)
- [[Mercuric Chloride results in increased abundance of Mercury] which affects mitochondrial membrane organization] which results in increased potassium ion transport, in Insulin-Secreting Cells, Cells, Cultured, Mitochondrial Membranes (PMID 33038468)
- [[Mercuric Chloride results in increased abundance of Mercury] which affects mitochondrial membrane organization] which results in increased proton transmembrane transport, in Insulin-Secreting Cells, Cells, Cultured, Mitochondrial Membranes (PMID 33038468)
- [Mercuric Chloride results in increased abundance of Mercury] which results in decreased NADH dehydrogenase (ubiquinone) activity, in Insulin-Secreting Cells, Cells, Cultured, Mitochondria (PMID 33038468)
- Mercuric Chloride results in increased necroptotic process, in Liver (PMID 21435368)
- [sodium arsenite co-treated with Cadmium Chloride co-treated with lead nitrate co-treated with Mercuric Chloride co-treated with chromium trioxide co-treated with chromium trioxide co-treated with manganese chloride co-treated with ferric chloride] results in increased negative regulation of catalase activity, in Liver (PMID 39414706)
- [sodium arsenite co-treated with Cadmium Chloride co-treated with lead nitrate co-treated with Mercuric Chloride co-treated with chromium trioxide co-treated with chromium trioxide co-treated with manganese chloride co-treated with ferric chloride] results in increased negative regulation of glutathione biosynthetic process, in Liver (PMID 39414706)
- [sodium arsenite co-treated with Cadmium Chloride co-treated with lead nitrate co-treated with Mercuric Chloride co-treated with chromium trioxide co-treated with chromium trioxide co-treated with manganese chloride co-treated with ferric chloride] results in increased negative regulation of superoxide dismutase activity, in Liver (PMID 39414706)
- Mercuric Chloride affects nitric oxide biosynthetic process, in Microglia, Cell Line, Transformed (PMID 29981841)
- Mercuric Chloride analog affects nitric oxide biosynthetic process, in Microglia, Cell Line, Transformed (PMID 29981841)
- 4-phenylbutyric acid inhibits the reaction [Mercuric Chloride results in increased positive regulation of apoptotic process], in Kidney Tubules, Epithelial Cells (PMID 32879258)
- Mercuric Chloride results in increased positive regulation of apoptotic process, in Islets of Langerhans (PMID 23202902)
- Mercuric Chloride results in increased positive regulation of apoptotic process, in Kidney Tubules (PMID 22785175)
- Mercuric Chloride results in increased positive regulation of apoptotic process, in Liver (PMID 21435368)
- Mercuric Chloride results in increased positive regulation of apoptotic process, in Kidney Tubules, Epithelial Cells (PMID 32879258)
- Mercuric Chloride affects positive regulation of B cell proliferation, in Spleen, B-Lymphocytes (PMID 9693280)
- Mercuric Chloride results in decreased positive regulation of B cell receptor signaling pathway, in Precursor Cells, B-Lymphoid, Cells, Cultured (PMID 28668464)
- [Mercuric Chloride results in decreased positive regulation of B cell receptor signaling pathway] which results in decreased phosphorylation of CD79A protein, in Precursor Cells, B-Lymphoid, Cells, Cultured (PMID 28668464)
- [Mercuric Chloride results in decreased positive regulation of B cell receptor signaling pathway] which results in decreased phosphorylation of LYN protein, in Precursor Cells, B-Lymphoid, Cells, Cultured (PMID 28668464)
- [Mercuric Chloride results in decreased positive regulation of B cell receptor signaling pathway] which results in decreased phosphorylation of SYK protein, in Precursor Cells, B-Lymphoid, Cells, Cultured (PMID 28668464)
- Mercuric Chloride results in increased positive regulation of CD4-positive, alpha-beta T cell activation, in CD4-Positive T-Lymphocytes (PMID 25237059)
- N-(3-propylcarbamoyloxirane-2-carbonyl)-isoleucyl-proline inhibits the reaction [Mercuric Chloride results in increased positive regulation of CD4-positive, alpha-beta T cell activation], in CD4-Positive T-Lymphocytes (PMID 25237059)
- Acetylcysteine inhibits the reaction [Mercuric Chloride results in increased positive regulation of cell death], in T-Lymphocytes, Cell Line (PMID 22910795)
- Mercuric Chloride results in increased positive regulation of cell death, in T-Lymphocytes, Cell Line (PMID 22910795)
- Mercuric Chloride results in increased positive regulation of cell death, in Kidney (PMID 27720909)
- Mercuric Chloride results in increased positive regulation of cell population proliferation, in T-Lymphocytes (PMID 10861847)
- Mercuric Chloride results in increased positive regulation of cell population proliferation, in Cells, Cultured (PMID 10861847)
- Mercuric Chloride results in increased positive regulation of cytokine production involved in inflammatory response, in Skin (PMID 25237059)
- N-(3-propylcarbamoyloxirane-2-carbonyl)-isoleucyl-proline inhibits the reaction [Mercuric Chloride results in increased positive regulation of cytokine production involved in inflammatory response], in Skin (PMID 25237059)
- Mercuric Chloride results in increased positive regulation of DNA biosynthetic process, in Cells, Cultured (PMID 10861847)
- Mercuric Chloride results in increased positive regulation of DNA biosynthetic process, in T-Lymphocytes (PMID 10861847)
- Mercuric Chloride results in decreased positive regulation of ERK1 and ERK2 cascade, in Precursor Cells, B-Lymphoid, Cells, Cultured (PMID 28668464)
- Mercuric Chloride results in increased positive regulation of immunoglobulin production, in Serum (PMID 25237059)
- N-(3-propylcarbamoyloxirane-2-carbonyl)-isoleucyl-proline inhibits the reaction [Mercuric Chloride results in increased positive regulation of immunoglobulin production], in Serum (PMID 25237059)
- [sodium arsenite co-treated with Cadmium Chloride co-treated with lead nitrate co-treated with Mercuric Chloride co-treated with chromium trioxide co-treated with chromium trioxide co-treated with manganese chloride co-treated with ferric chloride] results in increased positive regulation of inflammatory response, in Liver (PMID 39414706)
- Mercuric Chloride results in increased positive regulation of intestinal absorption, in Duodenum (PMID 31175882)
- Mercuric Chloride results in increased positive regulation of intestinal absorption, in Ileum (PMID 31175882)
- [Mercuric Chloride results in increased positive regulation of intestinal absorption] which results in increased uptake of Mercury, in Duodenum (PMID 31175882)
- [Mercuric Chloride results in increased positive regulation of intestinal absorption] which results in increased uptake of Mercury, in Ileum (PMID 31175882)
- Mercuric Chloride results in increased positive regulation of JNK cascade, in Cells, Cultured (PMID 10861847)
- Mercuric Chloride results in increased positive regulation of JNK cascade, in T-Lymphocytes (PMID 10861847)
- Mercuric Chloride results in increased positive regulation of MAPK cascade, in Cells, Cultured (PMID 10861847)
- Mercuric Chloride results in increased positive regulation of MAPK cascade, in T-Lymphocytes (PMID 10861847)
- Mercuric Chloride results in decreased positive regulation of mitochondrial membrane potential, in T-Lymphocytes, Cell Line (PMID 22910795)
- Mercuric Chloride results in increased positive regulation of protein tyrosine kinase activity, in Fibroblasts (PMID 10092522)
- Mercuric Chloride results in increased positive regulation of protein tyrosine kinase activity, in Cells, Cultured (PMID 10092522, 7698341)
- Mercuric Chloride results in increased positive regulation of protein tyrosine kinase activity, in Thymocytes (PMID 7698341)
- Mercuric Chloride results in increased positive regulation of reactive oxygen species biosynthetic process, in T-Lymphocytes, Cell Line (PMID 22910795)
- Mercuric Chloride results in increased positive regulation of reactive oxygen species metabolic process, in Islets of Langerhans (PMID 23202902)
- 4-phenylbutyric acid inhibits the reaction [Mercuric Chloride results in increased positive regulation of response to endoplasmic reticulum stress], in Kidney Tubules (PMID 32879258)
- Mercuric Chloride results in increased positive regulation of response to endoplasmic reticulum stress, in Kidney Tubules (PMID 32879258)
- Mercuric Chloride affects positive regulation of type 2 immune response, in B-Lymphocytes (PMID 9931279)
- Mercuric Chloride results in decreased protein folding, in Liver, Mitochondria (PMID 31251452)
- Mercuric Chloride affects regulation of mitochondrial membrane potential, in Liver, Mitochondria (PMID 37172713)
- [Mercuric Chloride results in increased abundance of Mercury] which affects regulation of mitochondrial membrane potential, in Insulin-Secreting Cells, Cells, Cultured, Mitochondria (PMID 33038468)
- Mercuric Chloride results in decreased smoothened signaling pathway, in 3T3 Cells (PMID 31652400)
- Mercuric Chloride results in decreased succinate dehydrogenase (ubiquinone) activity, in Liver, Mitochondria (PMID 31251452)
- [Mercuric Chloride results in increased abundance of Mercury] which results in decreased succinate dehydrogenase (ubiquinone) activity, in Insulin-Secreting Cells, Cells, Cultured, Mitochondria (PMID 33038468)
- Mercuric Chloride results in increased T cell activation, in Serum (PMID 8102566)
- [Mercuric Chloride results in increased abundance of Mercury] which results in decreased ubiquinol-cytochrome-c reductase activity, in Insulin-Secreting Cells, Cells, Cultured, Mitochondria (PMID 33038468)
- 4-phenylbutyric acid inhibits the reaction [Mercuric Chloride results in decreased urate metabolic process], in Serum (PMID 32879258)
- 4-phenylbutyric acid inhibits the reaction [[Mercuric Chloride results in decreased urate metabolic process] which results in increased abundance of Urea], in Serum (PMID 32879258)
- Mercuric Chloride results in decreased urate metabolic process, in Serum (PMID 32879258)
- [Mercuric Chloride results in decreased urate metabolic process] which results in increased abundance of Urea, in Serum (PMID 32879258)
